Curated chemical-gene interactions, Comparative Toxicogenomics Database
Organism: Danio rerio

The compound results in increased expression of mRNA:
- cyp1a (PMID 28186253)

The compound results in increased expression of protein:
- cyp1a (PMID 29094189)

Interactions in context:
- the compound binds to and results in increased activity of AHR1A protein (PMID 28186253)
- the compound binds to and results in increased activity of AHR1B protein (PMID 28186253)
- the compound binds to and results in increased activity of AHR2 protein (PMID 28186253)

Effects on cell and tissue processes:
- [the compound affects larval behavior] which affects chemosensory behavior (PMID 29094189)
- the compound affects larval behavior (PMID 29094189)
- [the compound affects larval behavior] which affects optomotor response (PMID 29094189)

Compound: 6-nitrochrysene (MeSH C035986)
